Organism: Homo sapiens

Ligands in cell-cell communication lists:
Allopregnanolone: listed by MEBOCOST, MetaLinksDB; metabolite receptor; metabolite inhibition
Tetrahydrodeoxycorticosterone: listed by MEBOCOST, MetaLinksDB; metabolite receptor; metabolite inhibition
gamma-Aminobutyric acid: listed by MEBOCOST, MetaLinksDB; metabolite receptor; metabolite activation; score 971
Diazepam: listed by MetaLinksDB; metabolite activation; score 830
Ethanol: listed by MetaLinksDB; metabolite inhibition; score 922
GABA (made or released through GAD1+GAD2+SLC32A1): listed by NeuronChatDB; Neurotransmitter
NPTN (Neuroplastin): listed by NicheNet v1; predicted
Potassium: listed by MetaLinksDB; metabolite inhibition; score 900
Zinc: listed by MEBOCOST; metabolite receptor

Receptor: GABRA6
Protein name: Gamma-aminobutyric acid receptor subunit alpha-6